# Cell division protein kinase 2 (gene CDK2, UniProt P24941, HMDBP01383, locus 12q13); also called p33 protein kinase

Organism: Homo sapiens
Type: enzyme
EC: 2.7.11.22
General function: Involved in protein kinase activity
Specific function: Involved in the control of the cell cycle. Interacts with cyclins A, B1, B3, D, or E. Activity of CDK2 is maximal during S phase and G2
Domains: Pkinase (PF00069)

## Associated metabolites
Olomoucine (PMID 17139284, 17016423, 10592235, 11752352)

## Gene Ontology
Function: protein kinase activity; binding; protein serine/threonine kinase activity; catalytic activity; transferase activity; transferase activity, transferring phosphorus-containing groups; kinase activity; nucleoside binding; purine nucleoside binding; adenyl nucleotide binding; adenyl ribonucleotide binding; atp binding
Process: metabolic process; phosphorylation; protein amino acid phosphorylation; phosphorus metabolic process; cellular metabolic process; phosphate metabolic process

## References
PMID 14702039, PMID 15489334, PMID 19608861, PMID 19690332, PMID 18691976, PMID 19369195, PMID 15302935, PMID 18083107, PMID 19534553, PMID 17344846, PMID 17192257, PMID 1714386, PMID 1653904, PMID 1717994, PMID 1396589, PMID 12185076, PMID 11980914, PMID 12839962, PMID 12972555, PMID 15178429, PMID 14597612, PMID 15611625, PMID 8510751, PMID 7630397, PMID 8601310, PMID 8917641, PMID 8684460, PMID 8756328, PMID 8610110, PMID 9334743, PMID 9677190, PMID 17495531